Organism: Homo sapiens
EC: 2.5.1.6
General function: Involved in methionine adenosyltransferase activity
Specific function: Catalyzes the formation of S-adenosylmethionine from methionine and ATP.
Domains: S-AdoMet_synt_C (PF02773), S-AdoMet_synt_M (PF02772), S-AdoMet_synt_N (PF00438)

## Reactions
reaction R00177 (experimental data)
reaction R04771 (experimental data)

## Associated metabolites
Cobalt; Magnesium; Potassium; S-Adenosylmethionine; Pyrophosphate; Adenosine triphosphate; Phosphate; Water; Selenomethionine; Se-Adenosylselenomethionine; L-Methionine (PMID 16435220, 17154373, 17631143, 17317269, 16614071)

## Pathways
Cysteine and methionine metabolism (map00270); S-adenosyl-L-methionine biosynthesis

## Gene Ontology
Biological process: cellular nitrogen compound metabolic process; xenobiotic metabolic process; methylation; one-carbon metabolic process; sulfur amino acid metabolic process; S-adenosylmethionine biosynthetic process; methanogenesis
Cellular component: cytosol
Function: binding; catalytic activity; transferase activity; nucleoside binding; purine nucleoside binding; adenyl nucleotide binding; adenyl ribonucleotide binding; atp binding; transferase activity, transferring alkyl or aryl (other than methyl) groups; methionine adenosyltransferase activity
Molecular function: metal ion binding; ATP binding; methionine adenosyltransferase activity
Process: metabolic process; cellular metabolic process; one-carbon metabolic process

## References
PMID 15489334, PMID 15164054, PMID 8393662, PMID 1772450, PMID 7560086, PMID 8770875, PMID 9042912, PMID 10677294

Protein: S-adenosylmethionine synthase isoform type-1 (gene MAT1A, UniProt Q00266, HMDBP00418, locus 10q22); also called AdoMet synthase 1, MAT 1, MAT-I/III, Methionine adenosyltransferase 1, Methionine adenosyltransferase I/III